Caption: Schematic model of insulin-stimulated glucose uptake in adipocytes. Under normal conditions, insulin binds to the extracellular α subunits of the insulin receptor (IR), which leads to intracellular autophosphorylation of β subunits of the IR. Subsequent tyrosine phosphorylation of the insulin receptor substrate (IRS) family of proteins leads to the phosphorylation and activation of phosphatidylinositol 3-kinase (PI-3K). Phosphorylation of PI-3K leads to the activation of the phosphoinositide-dependent protein kinase (PDK), which phosphorylates and activates downstream serine/threonine kinases protein kinase C (PKC) and protein kinase B (Akt/PKB). This cascade results in the translocation of the insulin-stimulated glucose transporter 4 (GLUT4) to the plasma membrane, where it facilitates intracellular flux of glucose. In addition to this PI-3K–dependent pathway, the IR can signal independently of PI-3K to stimulate GLUT4 translocation. In this case, IR autophoshorylation can lead to the tyrosine phosphorylation of c-cbl, and association of the cbl-associated protein (CAP). Subsequent binding of the SH2/SH3-containing adapter protein CrkII and the guanyl nucleotide exchange factor (C3G) activities the Rho family TC10. Activation of the TC10 plays a crucial role in the translocation of GLUT4 to the plasma membrane. Activation of both the PI-3K dependent and independent pathways is necessary for insulin-stimulated glucose uptake in adipocytes. Thiazolidinediones (TZD) increase insulin sensitivity in part by activating peroxisome proliferator-activated receptor (PPAR) γ-dependent transactivation of GLUT-4 and CAP genes. We contend that trans-10, cis-12 CLA (t10,c12-CLA)–induced insulin resistance involves antagonism of PPARγ in human adipocytes. In support of this concept, t10, c12-CLA diminishes the expression and TZD-induced activity of PPARγ (). By antagonizing PPARγ signaling, t10, c12-CLA may indirectly reduce GLUT4 expression and insulin-stimulated glucose uptake.
Paper: Conjugated Linoleic Acid in Humans: Regulation of Adiposity and Insulin Sensitivity,. J. Mark Brown, et al. J Nutr. ;133(10):3041-3046. PMC1307498, FIGURE 3
Pathway figure: Schematic model of insulin-stimulated glucose uptake in adipocytes
